Text mining of the figure suggests these Homo sapiens genes: MYD88, TIRAP, IRAK4, IRAK2, IRAK1, CD14, TLR4

Caption: LPS–TLR4 signaling cascades in platelets. LPS initiates the MyD88-dependent signaling cascade, which in turn activates many downstream effectors (Erk1/2, p38 MAPK, cPLA2, Akt, JNK, NF-κB, and p47phox), leading to or potentiating platelet aggregation, granule secretion, IL-1β synthesis and release, and ROS production [,,,,,,,,,,,,]. The role of MyD88-independent pathway is still unclear.
Paper: The Controversial Role of LPS in Platelet Activation In Vitro. Luca Galgano, et al. Int J Mol Sci. 2022 Sep;23(18):10900. PMC9505944, F3
Pathway figure: Controversial Role of LPS in Platelet Activation In Vitro
